MNXR171867: reaction in the MetaNetX namespace

Reaction: pravastatin lactone + H2O = (S)-2-methylbutanoate + H(+) + pravastatin diol lactone
Mass and charge balanced.

The same reaction in each source database:
- Rhea 62752: pravastatin lactone + H2O = pravastatin diol lactone + (S)-2-methylbutanoate + H(+)
